# hsa-miR-3153

Organism: Homo sapiens
Source: miRTarBase
Content: experimentally tested microRNA to target interactions; genes are those of the organism named

Weak evidence from HITS-CLIP, PMID 19536157 (4):
PARVB, ZNF460, MPEG1, ARL6IP4

Weak evidence from HITS-CLIP, PMID 22927820 (1):
SEPTIN6

Weak evidence from HITS-CLIP, PMID 23313552 (6):
- ANGEL1 (angel homolog 1)
- DCAF16 (DDB1 and CUL4 associated factor 16)
- CYB561 (cytochrome b561)
- TGFBR1 (transforming growth factor beta receptor 1)
- KDELR1 (KDEL endoplasmic reticulum protein retention receptor 1)
- OCRL (OCRL inositol polyphosphate-5-phosphatase)

Weak evidence from HITS-CLIP, PMID 23706177 (1):
TAF1D

Weak evidence from HITS-CLIP, PMID 23824327 (10):
- DYRK4 (dual specificity tyrosine phosphorylation regulated kinase 4)
- LACC1 (laccase domain multifunctional purine nucleosidase 1)
- BMPR1A (bone morphogenetic protein receptor type 1A)
- TRIM14 (tripartite motif containing 14)
- CISD1 (CDGSH iron sulfur domain 1)
- AP1M1 (adaptor related protein complex 1 subunit mu 1)
- METTL1 (methyltransferase 1, tRNA methylguanosine)
- RMDN1 (regulator of microtubule dynamics 1)
- TET3 (tet methylcytosine dioxygenase 3)
- KCTD11 (potassium channel tetramerization domain containing 11)

Weak evidence from HITS-CLIP, PMID 27418678 (2):
- MATCAP1 (microtubule associated tyrosine carboxypeptidase 1)
- ZNF730 (zinc finger protein 730)

Weak evidence from PAR-CLIP, PMID 20371350 (16):
- CDT1 (chromatin licensing and DNA replication factor 1)
- COA1 (cytochrome c oxidase assembly factor 1)
- CPE (carboxypeptidase E)
- F2R (coagulation factor II thrombin receptor)
- FGF2 (fibroblast growth factor 2)
- KCNB1 (potassium voltage-gated channel subfamily B member 1)
- LRRC8B (leucine rich repeat containing 8 VRAC subunit B)
- NACC2 (NACC family member 2)
- PRRC2B (proline rich coiled-coil 2B)
- PTP4A1 (protein tyrosine phosphatase 4A1)
- RPH3A (rabphilin 3A)
- SESN3 (sestrin 3)
- SP1 (Sp1 transcription factor)
- THRAP3 (thyroid hormone receptor associated protein 3)
- UBE3C (ubiquitin protein ligase E3C)
- ZNF746 (zinc finger protein 746)

Weak evidence from PAR-CLIP, PMID 21572407 (11):
- ZFP91 (ZFP91 zinc finger protein, atypical E3 ubiquitin ligase)
- ENC1 (ectodermal-neural cortex 1)
- GRB2 (growth factor receptor bound protein 2)
- EXT1 (exostosin glycosyltransferase 1)
- AKAP11 (A-kinase anchoring protein 11)
- TRAPPC2 (trafficking protein particle complex subunit 2)
- ATXN7L3B (ataxin 7 like 3B)
- FYRD1 (FYRN and FYRC domains INO80 complex interactor 1)
- GNPTAB (N-acetylglucosamine-1-phosphate transferase subunits alpha and beta)
- EIF4A3 (eukaryotic translation initiation factor 4A3)
- DR1 (down-regulator of transcription 1)

Weak evidence from PAR-CLIP, PMID 22012620 (7):
FRK LDHD NPEPPS NXT2 PPP1R15B RTTN SPRING1

Weak evidence from PAR-CLIP, PMID 22100165 (7):
WBP1L, CMTM4, POU3F2, PDHA1, DPP6, TSTD2, KMT2A

Weak evidence from PAR-CLIP, PMID 23446348 (5):
CENPA, PDGFRA, SF3B3, UNG, ZNF354B

Weak evidence from PAR-CLIP, PMID 23592263 (91):
- ACADSB (acyl-CoA dehydrogenase short/branched chain)
- ACVR1B (activin A receptor type 1B)
- ALKBH5 (alkB homolog 5, RNA demethylase)
- AP1S1 (adaptor related protein complex 1 subunit sigma 1)
- AP3M2 (adaptor related protein complex 3 subunit mu 2)
- AR (androgen receptor)
- ARL10 (ARF like GTPase 10)
- ARSK (arylsulfatase family member K)
- BACE2 (beta-secretase 2)
- BDNF-AS (BDNF antisense RNA)
- BMP2 (bone morphogenetic protein 2)
- BSCL2 (BSCL2 lipid droplet biogenesis associated, seipin)
- C3orf80 (chromosome 3 open reading frame 80)
- CACNA2D2 (calcium voltage-gated channel auxiliary subunit alpha2delta 2)
- CDC5L (cell division cycle 5 like)
- CDCA3 (cell division cycle associated 3)
- DNAJC8 (DnaJ heat shock protein family (Hsp40) member C8)
- DYRK2 (dual specificity tyrosine phosphorylation regulated kinase 2)
- E2F2 (E2F transcription factor 2)
- E2F3 (E2F transcription factor 3)
- EFNA1 (ephrin A1)
- EHD1 (EH domain containing 1)
- EIF5AL1 (eukaryotic translation initiation factor 5A like 1)
- EPN1 (epsin 1)
- ERGIC2 (ERGIC and golgi 2)
- FAM217B (family with sequence similarity 217 member B)
- FARSA (phenylalanyl-tRNA synthetase subunit alpha)
- FIZ1 (FLT3 interacting zinc finger 1)
- FOXC1 (forkhead box C1)
- FURIN (furin, paired basic amino acid cleaving enzyme)
- G3BP1 (G3BP stress granule assembly factor 1)
- GABARAP (GABA type A receptor-associated protein)
- GATAD2A (GATA zinc finger domain containing 2A)
- GLRA3 (glycine receptor alpha 3)
- GP5 (glycoprotein V platelet)
- GTPBP2 (GTP binding protein 2)
- HDLBP (high density lipoprotein binding protein)
- HMGXB3 (HMG-box containing 3)
- HYOU1 (hypoxia up-regulated 1)
- IPPK (inositol-pentakisphosphate 2-kinase)
- KIAA2013 (KIAA2013)
- KLHL12 (kelch like family member 12)
- KLHL25 (kelch like family member 25)
- KNSTRN (kinetochore localized astrin (SPAG5) binding protein)
- LASP1 (LIM and SH3 protein 1)
- LATS2 (large tumor suppressor kinase 2)
- MAVS (mitochondrial antiviral signaling protein)
- MEX3A (mex-3 RNA binding family member A)
- MGAT5B (alpha-1,6-mannosylglycoprotein 6-beta-N-acetylglucosaminyltransferase B)
- MINK1 (misshapen like kinase 1)
- MRI1 (methylthioribose-1-phosphate isomerase 1)
- MUL1 (mitochondrial E3 ubiquitin protein ligase 1)
- NCBP3 (nuclear cap binding subunit 3)
- NEGR1 (neuronal growth regulator 1)
- NRBP1 (nuclear receptor binding protein 1)
- OGT (O-linked N-acetylglucosamine (GlcNAc) transferase)
- PDGFB (platelet derived growth factor subunit B)
- PEDS1 (plasmanylethanolamine desaturase 1)
- PEDS1-UBE2V1 (PEDS1-UBE2V1 readthrough)
- PIGS (phosphatidylinositol glycan anchor biosynthesis class S)
- PNRC1 (proline rich nuclear receptor coactivator 1)
- POGZ (pogo transposable element derived with ZNF domain)
- PRSS16 (serine protease 16)
- PSMD3 (proteasome 26S subunit, non-ATPase 3)
- RAB2B (RAB2B, member RAS oncogene family)
- RAB7A (RAB7A, member RAS oncogene family)
- RAP1GDS1 (Rap1 GTPase-GDP dissociation stimulator 1)
- RGMB (repulsive guidance molecule BMP co-receptor b)
- RNF41 (ring finger protein 41)
- SDK1 (sidekick cell adhesion molecule 1)
- SFT2D2 (SFT2 domain containing 2)
- SH3TC2 (SH3 domain and tetratricopeptide repeats 2)
- SLC25A36 (solute carrier family 25 member 36)
- SLC2A14 (solute carrier family 2 member 14)
- SLC35H1 (solute carrier family 35 member H1)
- SLC38A4 (solute carrier family 38 member 4)
- SMG1 (SMG1 nonsense mediated mRNA decay associated PI3K related kinase)
- SPSB1 (splA/ryanodine receptor domain and SOCS box containing 1)
- SSTR1 (somatostatin receptor 1)
- STS (steroid sulfatase)
- SUMO1 (small ubiquitin like modifier 1)
- TBC1D2B (TBC1 domain family member 2B)
- TMBIM6 (transmembrane BAX inhibitor motif containing 6)
- TNPO2 (transportin 2)
- UBE2V1 (ubiquitin conjugating enzyme E2 V1)
- VPS35 (VPS35 retromer complex component)
- WAC (WW domain containing adaptor with coiled-coil)
- ZBTB33 (zinc finger and BTB domain containing 33)
- ZC3HAV1L (ZC3HAV1 like)
- ZNF3 (zinc finger protein 3)
- ZNF827 (zinc finger protein 827)

Weak evidence from PAR-CLIP, PMID 24398324 (2):
- LONRF3 (LON peptidase N-terminal domain and ring finger 3)
- RNF44 (ring finger protein 44)

Weak evidence from PAR-CLIP, PMID 26701625 (31):
PEX26, MAOB, MCL1, FBXL19, RAB3A, SENP2, RNF187, JUND, TMEM127, ELL, CCND1, LMNB2, TEX261, JAKMIP3, IQCE, SLC25A6, MLF2, GPR183, NACC1, CHD3, HIC2, GPR61, MEF2D, KMT2D, ZBED1,
GAN, SOCS7, ECE1, STIP1, HDGF, CCAR2

Weak evidence from PAR-CLIP, PMID 27292025 (4):
FHL2 GRK2 NUCLEOLIN YPEL4
